Reaction: H2O + Cefadroxil <-> D-4-Hydroxyphenylglycine + 7-Desacetoxycephalosporanic acid (SABIO-RK)
MetaNetX Reaction: MNXR133711

Escherichia coli: penicillin amidase (EC 3.5.1.11), pac (P06875). Source: The role of hydrophobic active-site residues in substrate specificity and acyl transfer activity of penicillin acylase (PMID 11985586).
  H2O + Cefadroxil => D-4-Hydroxyphenylglycine + 7-Desacetoxycephalosporanic acid; recombinant; pH 7, 30 °C; Km(Cefadroxil) 0.001 M, kcat/Km(Cefadroxil) 5e+04 M^-1 s^-1, kcat 50 s^-1
  Cefadroxil + H2O => 7-Desacetoxycephalosporanic acid + D-4-Hydroxyphenylglycine